A26771B biosynthetic gene cluster (FunBGCs FBGC00572)

Organism: Penicillium egyptiacum
Core enzymes: HR-PKS

Genes, in cluster order
- berkA (PEGY_LOCUS3697; CAG8893671.1): polyketide synthase BerkA
- berkB (PEGY_LOCUS3698; CAG8893673.1): thioesterase BerkB
- berkC (PEGY_LOCUS3699; CAG8893675.1): short-chain dehydrogenase/reductase BerkC
- berkD (PEGY_LOCUS3700; CAG8893677.1): FAD-linked oxidoreductase BerkD
- berkE (PEGY_LOCUS3701; CAG8893679.1): cytochrome P450 monooxygenase BerkE
- berkF (PEGY_LOCUS3702; CAG8893681.1): acyltransferase BerkF

References: PMID 33314510, doi:10.1002/anie.202015442